MNXR170286: reaction in the MetaNetX namespace

Reaction: 1,2-ditetradecanoyl-sn-glycero-3-phosphocholine (MNXM1371843) + H2O (WATER) = H(+) (MNXM1) + tetradecanoate (MNXM314) + 1-tetradecanoyl-sn-glycero-3-phosphocholine (MNXM60741)
Mass and charge balanced.
Compounds:
- 1,2-ditetradecanoyl-sn-glycero-3-phosphocholine (MNXM1371843; chebi:45240), C36H72NO8P, charge 0, SMILES CCCCCCCCCCCCCC(=O)OC[C@H](COP(=O)([O-])OCC[N+](C)(C)C)OC(=O)CCCCCCCCCCCCC
- H2O (WATER; mnx:WATER), H2O, charge 0, SMILES [H]O[H]
- H(+) (MNXM1; mnx:PROTON), H, charge 1, SMILES [H+]
- tetradecanoate (MNXM314; chebi:30807), C14H27O2, charge -1, SMILES CCCCCCCCCCCCCC(=O)[O-]
- 1-tetradecanoyl-sn-glycero-3-phosphocholine (MNXM60741; chebi:64489), C22H46NO7P, charge 0, SMILES CCCCCCCCCCCCCC(=O)OC[C@@H](O)COP(=O)([O-])OCC[N+](C)(C)C

The same reaction in each source database:
- Rhea 54456: 1,2-ditetradecanoyl-sn-glycero-3-phosphocholine + H2O = 1-tetradecanoyl-sn-glycero-3-phosphocholine + tetradecanoate + H(+)
